# RETN
Organism: Homo sapiens
Protein name: Resistin

Receptors in cell-cell communication lists:
TLR4 (Toll-like receptor 4): listed by CellChatDB (via LIANA), CellChatDB v2, Cellinker (via LIANA), ConnectomeDB2025, LIANA consensus, NicheNet v2; RESISTIN signalling; secreted signaling; PMID 30809105, 19754671
CAP1 (Adenylyl cyclase-associated protein 1): listed by CellChatDB (via LIANA), CellChatDB v2, Cellinker (via LIANA), LIANA consensus; RESISTIN signalling; secreted signaling; PMID 30809105
GPR25 (C-X-C chemokine receptor GPR25): listed by CellPhoneDB (via LIANA), CellTalkDB, LIANA consensus, NicheNet v2; PMID 32103204